Reaction: a C86-cis-keto-mycolate-[pks13] + Acceptor = a reduced two electron carrier
Not balanced or not checked.
Compounds:
- a C86-cis-keto-mycolate-[pks13] (MNXM10860; metacycM:C86-cis-keto-mycolate-pks13), C86H167O3*, charge 0, SMILES [*]C(=O)C(CCCCCCCCCCCCCCCCCCCCCCCCCC)[C@H](O)CCCCCCCCCCCCCCCCCC1CC1CCCCCCCCCCCCCCCCC(=O)C(C)CCCCCCCCCCCCCCCCCC
- Acceptor (MNXM8975; keggC:C00028)
- a reduced two electron carrier (MNXM36; metacycM:Donor-H2), H4*, charge 0, SMILES [H][*]([H])([H])[H]

The same reaction in each source database:
- ModelSEED: Acceptor + C86-cis-keto-mycolate-pks13 = Donor-H2

Names: 3-oxo-C86-cis-keto-mycolate-reductase

Source identifiers: ModelSEED rxn41735
MetaNetX MNXR184223
